A compound

Properties
* Formula: C12H5Cl5
* Exact mass: 323.8834
* Mol weight: 326.42

Pathways
* Dioxin degradation (map00621)

Classification
* Endocrine disrupting compounds > Dioxins and dioxin-like compounds > Mono-ortho PCBs

Name of this compound: 2,3',4,4',5'-Pentachlorobiphenyl
KEGG compound C18119
Also called: PCB 123

Cross-references
* CAS: 65510-44-3
* PubChem: 96024336
* ChEBI: 81521
* NIKKAJI: J164.840C
